Dioxygenase af480 (gene AF480, UniProt Q4WAZ3, HMDBP12153); also called Fumagillin biosynthesis cluster C-6 hydroxylase, Fma-C6H

Organism: Aspergillus fumigatus Af293
EC: 1.14.11.82
Specific function: Dioxygenase; part of the gene cluster that mediates the biosynthesis of fumagillin, a meroterpenoid that has numerous biological activities including irreversible inhibition of human type 2 methionine aminopeptidase (METAP2) (PubMed:23488861, PubMed:24568283). The pathway begins with the conversion of farnesyl pyrophosphate (FPP) to beta-trans-bergamotene by the membrane-bound beta-trans-bergamotene synthase af520 (PubMed:23488861). The initial oxidation of beta-trans-bergamotene by the multifunctional cytochrome P450 monooxygenase af510 involves C-H hydroxylation at the bridgehead C5 position to yield 5R-hydroxyl-beta-trans-bergamotene (PubMed:24568283). Subsequently, a four electron oxidation initiated at C-9 coupled to cleavage of the cyclobutane C5-C8 bond of the bicyclo[3.1.1] core yields the epoxyketone intermediate 5-keto-cordycol (PubMed:24568283). An additional epoxidation reaction also catalyzed by af510 then furnishes the characteristic bisepoxide ketone 5-keto-demethoxyfumagillol (PubMed:24568283). 5-keto-demethoxyfumagillol is then subjected to successive C-6 hydroxylation and O-methylation by the dioxygenase af480 and O-methyltransferase af390-400, respectively, to yield 5-keto-fumagillol, which is then stereoselectively reduced by the keto-reductase af490 to 5R-hydroxy-seco-sesquiterpene (PubMed:24568283). The next step is the polyketide transferase af380-catalyzed transfer of a dodecapentaenoyl group synthesized by the polyketide synthase af370 onto 5R-hydroxy-seco-sesquiterpene which leads to the production of prefumagillin (PubMed:24568283). Finally, oxidative cleavage by the monooxygenase af470 converts prefumagillin to fumagillin (PubMed:24568283).
Domains: PhyH (PF05721)

Associated metabolites:
fumagillin; Cyclobutane

Pathways:
terpenoid biosynthesis

Gene Ontology:
Biological process: terpenoid biosynthetic process; fumagillin biosynthetic process
Molecular function: metal ion binding; dioxygenase activity

References:
PMID 12075057, PMID 24568283, PMID 16372009, PMID 14913169, PMID 9177176, PMID 18209961, PMID 23488861, PMID 24116213, PMID 24082142